BCAP29
Organism: Homo sapiens
Identifier: Q9UHQ4
Protein name: B-cell receptor-associated protein 29

Regulation collected from pathway and interaction resources:
1. AR (Androgen receptor) regulates transcription of BCAP29 [HTRIdb; PMID 20610535]
2. Binding partners, no direction known: BCAP31 [HINT, HPRD, IntAct, Lit-BM-17; PMID 19342655, 33961781, 35271311, 12886015, 30021884]

Intercellular roles and location: intracellular, transmembrane